Relations of Homo sapiens TCEANC in Comparative Toxicogenomics Database, through Pathway Commons

TCEANC is affected by 4,4'-sulfonyldiphenol [PMID 31601247]; N(alpha)-methyl-L-tryptophan [PMID 31054353]; Resveratrol [PMID 23557933]; acrylamide [PMID 32763439]; aflatoxin B1 [PMID 30157460]; alpha phellandrene [PMID 25075043]; bisphenol A [PMID 25181051, 36232920]; cadmium atom [PMID 35301059]; cisplatin [PMID 27392435]; copper(II) sulfate [PMID 19549813]; hydroquinone [PMID 31256213]; pentanal [PMID 26079696]; sunitinib [PMID 31533062].